Organism: Xanthomonas oryzae pv. oryzae (strain KACC10331 / KXO85)

Sub-pathway: L-isoleucine from 2-oxobutanoate
Step 2 of 4: Ketol-acid reductoisomerase (NADP(+)), gene ilvC (XOO0946), UniProt Q5H4C1, EC 1.1.1.86
  (2R)-2,3-dihydroxy-3-methylbutanoate + NADP(+) = (2S)-2-acetolactate + NADPH + H(+) [RHEA:22068]
  (2R,3R)-2,3-dihydroxy-3-methylpentanoate + NADP(+) = (S)-2-ethyl-2-hydroxy-3-oxobutanoate + NADPH + H(+) [RHEA:13493]
  Cofactors: Mg(2+)
  Function: Involved in the biosynthesis of branched-chain amino acids (BCAA). Catalyzes an alkyl-migration followed by a ketol-acid reduction of (S)-2-acetolactate (S2AL) to yield (R)-2,3-dihydroxy-isovalerate. In the isomerase reaction, S2AL is rearranged via a Mg-dependent methyl migration to produce 3-hydroxy-3-methyl-2-ketobutyrate (HMKB). In the reductase reaction, this 2-ketoacid undergoes a metal-dependent reduction by NADPH to yield (R)-2,3-dihydroxy-isovalerate.
  Evidence for the pathway: by sequence model
Step 3 of 4: Dihydroxy-acid dehydratase, gene ilvD (XOO4231), UniProt Q5GUY8, EC 4.2.1.9
  (2R)-2,3-dihydroxy-3-methylbutanoate => 3-methyl-2-oxobutanoate + H2O [RHEA:24809]
  (2R,3R)-2,3-dihydroxy-3-methylpentanoate => (S)-3-methyl-2-oxopentanoate + H2O [RHEA:27694]
  Cofactors: [2Fe-2S] cluster, Mg(2+)
  Evidence for the pathway: by sequence model

Pathway: L-isoleucine biosynthesis (amino-acid biosynthesis) in Xanthomonas oryzae pv. oryzae (strain KACC10331 / KXO85).
